MtmC-Proteins (cpd27537) in ModelSEED biochemistry

formula C54H80R2CoN14O9-, charge -1; SMILES *[NH2+][C@@H](Cc1c[nH]c[n+]1[Co-4]123<-[N]4=C5C(C)=C6[N]1[C@H]([C@H](CC(N)=O)[C@@]6(C)CCC(=O)NC[C@@H](C)O)[C@]1(C)[N+]2=C(C(C)=C2[N]->3=C(C=C4C(C)(C)[C@@H]5CCC(N)=O)[C@@H](CCC(N)=O)[C@]2(C)CC(N)=O)[C@@H](CCC(N)=O)[C@]1(C)CC(N)=O)C(*)=O

Synonyms: a [Co(I) methylamine-specific corrinoid protein]; a [methylamine-specific corrinoid protein]; an MtmC corrinoid protein

MetaCyc MtmC-Proteins

Formed in:
- ATP + Co2-MtmC-Proteins + Donor-H2 <=> ADP + Phosphate + Acceptor + MtmC-Proteins (rxn23245)
- CoM + Methylated-MtmC-Proteins <=> H+ + Methyl CoM + MtmC-Proteins (rxn24609, EC 2.1.1.247)
- H2O + ATP + Co2-MtmC-Proteins + Reduced-ferredoxins <=> ADP + Phosphate + H+ + MtmC-Proteins + Oxidized-ferredoxins (rxn41743)
- CoM + Methylated-MtmC-Proteins <=> H+ + MtmC-Proteins (rxn46853)
- H2O + ATP + RH + Co2-MtmC-Proteins <=> ADP + Phosphate + 2 H+ + Acceptor + MtmC-Proteins (rxn60153)
Consumed in:
- H+ + Methanamine + MtmC-Proteins <=> NH3 + Methylated-MtmC-Proteins (rxn24608, EC 2.1.1.248)
- H+ + Methanamine + MtmC-Proteins <=> NH3 (rxn44637, EC 2.1.1.248)